Organism: Mus musculus
Source: CellChatDB v2

Ligand -> receptor pairs (+ joins subunits):
Insl3 -> Rxfp2 (secreted signaling; KEGG: mmu04080)
Insl3 -> Rxfp1 (secreted signaling; KEGG: mmu04080)
Insl3 -> Rxfp4 (secreted signaling; KEGG: mmu04080)
Insl3 -> Rxfp3 (secreted signaling; KEGG: mmu04080)
Insl5 -> Rxfp4 (secreted signaling; KEGG: mmu04080)
Insl5 -> Rxfp3 (secreted signaling; KEGG: mmu04080)
Insl5 -> Rxfp2 (secreted signaling; KEGG: mmu04080)
Insl5 -> Rxfp1 (secreted signaling; KEGG: mmu04080)
Rln1 -> Rxfp2 (secreted signaling; KEGG: mmu04080)
Rln1 -> Rxfp1 (secreted signaling; KEGG: mmu04080)
Rln1 -> Rxfp3 (secreted signaling; KEGG: mmu04080)
Rln1 -> Rxfp4 (secreted signaling; KEGG: mmu04080)
Rln3 -> Rxfp3 (secreted signaling; KEGG: mmu04080)
Rln3 -> Rxfp1 (secreted signaling; KEGG: mmu04080)
Rln3 -> Rxfp4 (secreted signaling; KEGG: mmu04080)
Rln3 -> Rxfp2 (secreted signaling; KEGG: mmu04080)

Ligand-side genes: Insl3 (Insulin-like 3); Insl5 (Insulin-like peptide INSL5); Rln1 (Prorelaxin 1); Rln3 (Relaxin-3)
Receptor genes: Rxfp1 (Relaxin receptor 1); Rxfp2 (Relaxin receptor 2); Rxfp3 (Relaxin-3 receptor 1); Rxfp4 (Relaxin-3 receptor 2)

Signalling family: RLN signalling